SSX3 (Homo sapiens): relations recorded in Comparative Toxicogenomics Database

SSX3 is affected by 5-aza-2'-deoxycytidine [PMID 20381863, 21095227]; Copper [PMID 24690739]; Silver [PMID 26551752]; benzo[a]pyrene [PMID 27901495]; cadmium atom [PMID 35301059]; disulfiram [PMID 24690739]; sodium arsenite [PMID 29301061].